A KEGG ortholog group

Pathways:
  Cholesterol metabolism (map04979)

Functional classification:
  KEGG Orthology (KO) > Brite Hierarchies > Protein families: signaling and cellular processes > Transporters
  Transporters > Other Transporters > Others

Name of this ortholog: StAR-related lipid transfer protein 3
KEGG ortholog K22291
Symbol: STARD3

Genes in model organisms:
  Homo sapiens (human): STARD3
  Mus musculus (house mouse): Stard3
  Drosophila melanogaster (fruit fly): Start1
  Caenorhabditis elegans (nematode): tag-340
  Rattus norvegicus (rat): Stard3
  Danio rerio (zebrafish): stard3

Cross-references:
  GO: 0017127
  TC: 9.B.64.1

References:
  Tomasetto C et al. Identification of four novel human genes amplified and overexpressed in breast carcinoma and localized to the q11-q21.3 region of chromosome 17. Genomics 28:367-76 (1995) PMID:7490069
